Ortholog: toprim domain protein
KEGG ortholog K07476
Symbol: yusF

Functional classification
* KEGG Orthology (KO) > Not Included in Pathway or Brite > Unclassified: genetic information processing > Replication and repair

Genes in model organisms
* Bacillus subtilis subsp. subtilis 168: yusF

Cross-references
* COG: COG1658
